Norepinephrine (part 2 of 4)
Rattus norvegicus, Comparative Toxicogenomics Database, MeSH D009638

- W 7 inhibits the reaction [[Norepinephrine co-treated with Timolol] results in increased activity of and results in increased phosphorylation of MAPK3 protein] (PMID 11914123)
- Acetylcysteine inhibits the reaction [Norepinephrine results in increased phosphorylation of MAPK8 protein] (PMID 17041759)
- Cromolyn Sodium inhibits the reaction [Norepinephrine results in increased expression of MMP2 mRNA] (PMID 14577597)
- Metoprolol inhibits the reaction [Norepinephrine results in increased expression of MMP2 mRNA] (PMID 15326086)
- Norepinephrine results in increased activity of and results in increased expression of MMP2 protein (PMID 15326086)
- Prazosin inhibits the reaction [Norepinephrine results in increased expression of MMP2 mRNA] (PMID 15326086)
- trans-sodium crocetinate inhibits the reaction [Norepinephrine results in increased activity of MMP2 protein] (PMID 16864425)
- trans-sodium crocetinate inhibits the reaction [Norepinephrine results in increased expression of MMP2 mRNA] (PMID 16864425)
- trans-sodium crocetinate inhibits the reaction [Norepinephrine results in increased expression of MMP9 mRNA] (PMID 16864425)
- Propranolol promotes the reaction [Norepinephrine results in increased expression of MYH7 mRNA] (PMID 17592507)
- chelerythrine inhibits the reaction [Norepinephrine results in increased phosphorylation of MYL1 protein] (PMID 37963515)
- CRT 0066101 inhibits the reaction [Norepinephrine results in increased phosphorylation of MYL1 protein] (PMID 37963515)
- fasudil inhibits the reaction [Norepinephrine results in increased phosphorylation of MYL1 protein] (PMID 37963515)
- 1-(6-((3-methoxyestra-1,3,5(10)-trien-17-yl)amino)hexyl)-1H-pyrrole-2,5-dione inhibits the reaction [Norepinephrine results in increased expression of NPPA mRNA] (PMID 15240149, 16714034)
- Carvedilol inhibits the reaction [Norepinephrine results in increased expression of NPPA mRNA] (PMID 10722803)
- Prazosin inhibits the reaction [Norepinephrine results in increased expression of NPPA mRNA] (PMID 15240149, 16714034)
- Propranolol promotes the reaction [Norepinephrine results in increased expression of NPPA mRNA] (PMID 17592507)
- [Estradiol co-treated with Norepinephrine] results in decreased expression of NRF1 mRNA (PMID 16954335)
- [dextrallorphan binds to OPRD1 protein] which results in decreased uptake of Norepinephrine (PMID 7562497)
- [Dextromethorphan binds to OPRD1 protein] which results in decreased uptake of Norepinephrine (PMID 7562497)
- [Dextropropoxyphene binds to OPRD1 protein] which results in decreased uptake of Norepinephrine (PMID 7562497)
- [Dextrorphan binds to OPRD1 protein] which results in decreased uptake of Norepinephrine (PMID 7562497)
- [Levallorphan binds to OPRD1 protein] which results in decreased uptake of Norepinephrine (PMID 7562497)
- [Levorphanol binds to OPRD1 protein] which results in decreased uptake of Norepinephrine (PMID 7562497)
- [Methadone binds to OPRD1 protein] which results in decreased uptake of Norepinephrine (PMID 7562497)
- [Methadyl Acetate binds to OPRD1 protein] which results in decreased uptake of Norepinephrine (PMID 7562497)
- [Tramadol binds to OPRD1 protein] which results in decreased uptake of Norepinephrine (PMID 7562497)
- [dextrallorphan binds to OPRK1 protein] which results in decreased uptake of Norepinephrine (PMID 7562497)
- [Dextromethorphan binds to OPRK1 protein] which results in decreased uptake of Norepinephrine (PMID 7562497)
- [Dextropropoxyphene binds to OPRK1 protein] which results in decreased uptake of Norepinephrine (PMID 7562497)
- [Dextrorphan binds to OPRK1 protein] which results in decreased uptake of Norepinephrine (PMID 7562497)
- [Levallorphan binds to OPRK1 protein] which results in decreased uptake of Norepinephrine (PMID 7562497)
- [Levorphanol binds to OPRK1 protein] which results in decreased uptake of Norepinephrine (PMID 7562497)
- [Methadone binds to OPRK1 protein] which results in decreased uptake of Norepinephrine (PMID 7562497)
- [Methadyl Acetate binds to OPRK1 protein] which results in decreased uptake of Norepinephrine (PMID 7562497)
- [Tramadol binds to OPRK1 protein] which results in decreased uptake of Norepinephrine (PMID 7562497)
- [dextrallorphan binds to OPRM1 protein] which results in decreased uptake of Norepinephrine (PMID 7562497)
- [Dextromethorphan binds to OPRM1 protein] which results in decreased uptake of Norepinephrine (PMID 7562497)
- [Dextropropoxyphene binds to OPRM1 protein] which results in decreased uptake of Norepinephrine (PMID 7562497)
- [Dextrorphan binds to OPRM1 protein] which results in decreased uptake of Norepinephrine (PMID 7562497)
- [Levallorphan binds to OPRM1 protein] which results in decreased uptake of Norepinephrine (PMID 7562497)
- [Levorphanol binds to OPRM1 protein] which results in decreased uptake of Norepinephrine (PMID 7562497)
- [Methadone binds to OPRM1 protein] which results in decreased uptake of Norepinephrine (PMID 7562497)
- [Methadyl Acetate binds to OPRM1 protein] which results in decreased uptake of Norepinephrine (PMID 7562497)
- [Tramadol binds to OPRM1 protein] which results in decreased uptake of Norepinephrine (PMID 7562497)
- Carvedilol inhibits the reaction [Norepinephrine results in increased activity of PGD mRNA] (PMID 1378361)
- Carvedilol inhibits the reaction [Norepinephrine results in increased activity of PGD protein] (PMID 1378361)
- 1-(6-((3-methoxyestra-1,3,5(10)-trien-17-yl)amino)hexyl)-1H-pyrrole-2,5-dione inhibits the reaction [Norepinephrine results in increased expression of PLCB1 mRNA] (PMID 16714034)
- 1-(6-((3-methoxyestra-1,3,5(10)-trien-17-yl)amino)hexyl)-1H-pyrrole-2,5-dione inhibits the reaction [Norepinephrine results in increased expression of PLCB1 protein] (PMID 16714034)
- 2-(2-amino-3-methoxyphenyl)-4H-1-benzopyran-4-one inhibits the reaction [Norepinephrine results in increased expression of PLCB1 mRNA] (PMID 16714034)
- 2-(2-amino-3-methoxyphenyl)-4H-1-benzopyran-4-one inhibits the reaction [Norepinephrine results in increased expression of PLCB1 protein] (PMID 16714034)
- bisindolylmaleimide I inhibits the reaction [Norepinephrine results in increased expression of PLCB1 mRNA] (PMID 16714034)
- bisindolylmaleimide I inhibits the reaction [Norepinephrine results in increased expression of PLCB1 protein] (PMID 16714034)
- Norepinephrine results in increased expression of and results in increased activity of PLCB1 protein (PMID 19225867)
- Prazosin inhibits the reaction [Norepinephrine results in increased expression of and results in increased activity of PLCB1 protein] (PMID 19225867)
- Prazosin inhibits the reaction [Norepinephrine results in increased expression of PLCB1 mRNA] (PMID 16714034, 19225867)
- Prazosin inhibits the reaction [Norepinephrine results in increased expression of PLCB1 protein] (PMID 16714034)
- pyrazolanthrone inhibits the reaction [Norepinephrine results in increased expression of PLCB1 mRNA] (PMID 19225867)
- 1-(6-((3-methoxyestra-1,3,5(10)-trien-17-yl)amino)hexyl)-1H-pyrrole-2,5-dione inhibits the reaction [Norepinephrine results in increased expression of PLCB3 mRNA] (PMID 16714034)
- 1-(6-((3-methoxyestra-1,3,5(10)-trien-17-yl)amino)hexyl)-1H-pyrrole-2,5-dione inhibits the reaction [Norepinephrine results in increased expression of PLCB3 protein] (PMID 16714034)
- 2-(2-amino-3-methoxyphenyl)-4H-1-benzopyran-4-one inhibits the reaction [Norepinephrine results in increased expression of PLCB3 mRNA] (PMID 16714034)
- 2-(2-amino-3-methoxyphenyl)-4H-1-benzopyran-4-one inhibits the reaction [Norepinephrine results in increased expression of PLCB3 protein] (PMID 16714034)
- bisindolylmaleimide I inhibits the reaction [Norepinephrine results in increased expression of PLCB3 mRNA] (PMID 16714034)
- bisindolylmaleimide I inhibits the reaction [Norepinephrine results in increased expression of PLCB3 protein] (PMID 16714034)
- Norepinephrine results in increased expression of and results in increased activity of PLCB3 protein (PMID 19225867)
- Prazosin inhibits the reaction [Norepinephrine results in increased expression of and results in increased activity of PLCB3 protein] (PMID 19225867)
- Prazosin inhibits the reaction [Norepinephrine results in increased expression of PLCB3 mRNA] (PMID 16714034, 19225867)
- Prazosin inhibits the reaction [Norepinephrine results in increased expression of PLCB3 protein] (PMID 16714034)
- pyrazolanthrone inhibits the reaction [Norepinephrine results in increased expression of PLCB3 mRNA] (PMID 19225867)
- 1-(6-((3-methoxyestra-1,3,5(10)-trien-17-yl)amino)hexyl)-1H-pyrrole-2,5-dione inhibits the reaction [Norepinephrine results in increased expression of PLCD1 mRNA] (PMID 16714034)
- 1-(6-((3-methoxyestra-1,3,5(10)-trien-17-yl)amino)hexyl)-1H-pyrrole-2,5-dione inhibits the reaction [Norepinephrine results in increased expression of PLCD1 protein] (PMID 16714034)
- 2-(2-amino-3-methoxyphenyl)-4H-1-benzopyran-4-one inhibits the reaction [Norepinephrine results in increased expression of PLCD1 mRNA] (PMID 16714034)
- 2-(2-amino-3-methoxyphenyl)-4H-1-benzopyran-4-one inhibits the reaction [Norepinephrine results in increased expression of PLCD1 protein] (PMID 16714034)
- bisindolylmaleimide I inhibits the reaction [Norepinephrine results in increased expression of PLCD1 mRNA] (PMID 16714034)
- bisindolylmaleimide I inhibits the reaction [Norepinephrine results in increased expression of PLCD1 protein] (PMID 16714034)
- Norepinephrine results in increased expression of and results in increased activity of PLCD1 protein (PMID 19225867)
- Prazosin inhibits the reaction [Norepinephrine results in increased expression of and results in increased activity of PLCD1 protein] (PMID 19225867)
- Prazosin inhibits the reaction [Norepinephrine results in increased expression of PLCD1 mRNA] (PMID 16714034, 19225867)
- Prazosin inhibits the reaction [Norepinephrine results in increased expression of PLCD1 protein] (PMID 16714034)
- pyrazolanthrone inhibits the reaction [Norepinephrine results in increased expression of PLCD1 mRNA] (PMID 19225867)
- 1-(6-((3-methoxyestra-1,3,5(10)-trien-17-yl)amino)hexyl)-1H-pyrrole-2,5-dione inhibits the reaction [Norepinephrine results in increased expression of PLCG1 mRNA] (PMID 16714034)
- 1-(6-((3-methoxyestra-1,3,5(10)-trien-17-yl)amino)hexyl)-1H-pyrrole-2,5-dione inhibits the reaction [Norepinephrine results in increased expression of PLCG1 protein] (PMID 16714034)
- 2-(2-amino-3-methoxyphenyl)-4H-1-benzopyran-4-one inhibits the reaction [Norepinephrine results in increased expression of PLCG1 mRNA] (PMID 16714034)
- 2-(2-amino-3-methoxyphenyl)-4H-1-benzopyran-4-one inhibits the reaction [Norepinephrine results in increased expression of PLCG1 protein] (PMID 16714034)
- bisindolylmaleimide I inhibits the reaction [Norepinephrine results in increased expression of PLCG1 mRNA] (PMID 16714034)
- bisindolylmaleimide I inhibits the reaction [Norepinephrine results in increased expression of PLCG1 protein] (PMID 16714034)
- Norepinephrine results in increased expression of and results in increased activity of PLCG1 protein (PMID 19225867)
- Prazosin inhibits the reaction [Norepinephrine results in increased expression of and results in increased activity of PLCG1 protein] (PMID 19225867)
- Prazosin inhibits the reaction [Norepinephrine results in increased expression of PLCG1 mRNA] (PMID 16714034, 19225867)
- Prazosin inhibits the reaction [Norepinephrine results in increased expression of PLCG1 protein] (PMID 16714034)
- Norepinephrine inhibits the reaction [Testosterone results in decreased expression of PPARGC1A mRNA] (PMID 16954335)
- CRT 0066101 inhibits the reaction [Norepinephrine results in increased phosphorylation of PPP1R12A protein] (PMID 37963515)
- fasudil inhibits the reaction [Norepinephrine results in increased phosphorylation of PPP1R12A protein] (PMID 37963515)
- chelerythrine inhibits the reaction [Norepinephrine results in increased phosphorylation of PPP1R14A protein] (PMID 37963515)
- CRT 0066101 inhibits the reaction [Norepinephrine results in increased phosphorylation of PRKD1 protein] (PMID 37963515)
- [Estradiol co-treated with Norepinephrine] results in decreased expression of PTEN mRNA (PMID 16954335)
- Norepinephrine inhibits the reaction [Testosterone results in decreased expression of PTEN mRNA] (PMID 16954335)
- [Progesterone co-treated with Norepinephrine] results in increased expression of PTEN mRNA (PMID 16954335)
- [N-(2-cyclohexyloxy-4-nitrophenyl)methanesulfonamide results in decreased activity of PTGS2 protein] which results in decreased susceptibility to Norepinephrine (PMID 15834289)
- Carvedilol inhibits the reaction [Norepinephrine results in increased expression of SERPINH1 mRNA] (PMID 10722803)
- Carvedilol inhibits the reaction [Norepinephrine results in increased expression of SERPINH1 protein] (PMID 10722803)
- 1,2-Dihydroxybenzene-3,5-Disulfonic Acid Disodium Salt inhibits the reaction [Norepinephrine results in increased phosphorylation of SHC1 protein alternative form] (PMID 19168439)
- bisindolylmaleimide I inhibits the reaction [Norepinephrine results in increased phosphorylation of SHC1 protein alternative form] (PMID 19168439)
- Prazosin inhibits the reaction [Norepinephrine results in increased phosphorylation of SHC1 protein alternative form] (PMID 19168439)
- RTKI cpd inhibits the reaction [Norepinephrine results in increased phosphorylation of SHC1 protein alternative form] (PMID 19168439)
- SHC1 protein affects the reaction [Norepinephrine results in decreased expression of SOD2 protein] (PMID 19168439)
- Tetradecanoylphorbol Acetate inhibits the reaction [Norepinephrine results in increased phosphorylation of SHC1 protein alternative form] (PMID 19168439)
- U 0126 inhibits the reaction [Norepinephrine results in increased phosphorylation of SHC1 protein alternative form] (PMID 19168439)
- Norepinephrine inhibits the reaction [SLC18A2 protein results in increased uptake of Serotonin] (PMID 1438304)
- Norepinephrine affects the reaction [SLC22A3 protein results in increased uptake of Tetraethylammonium] (PMID 9830022)
- [Cullen corylifolium extract results in decreased activity of SLC6A2 protein] which results in decreased uptake of Norepinephrine (PMID 17555897)
- Norepinephrine affects the localization of and affects the metabolism of SLC6A2 protein (PMID 16338971)
- [SQ 29548 binds to and results in decreased activity of TBXA2R protein] which results in decreased susceptibility to Norepinephrine (PMID 15834289)
- [Estradiol co-treated with Norepinephrine] results in decreased expression of TFAM mRNA (PMID 16954335)
- [Progesterone co-treated with Norepinephrine] results in increased expression of TFAM mRNA (PMID 16954335)
- Prazosin inhibits the reaction [Norepinephrine results in increased expression of TGFB1 mRNA] (PMID 15326086)
- Prazosin inhibits the reaction [Norepinephrine results in increased expression of TGFB2 mRNA] (PMID 15326086)
- Prazosin inhibits the reaction [Norepinephrine results in increased expression of TGFB3 mRNA] (PMID 15326086)
- [Clonidine results in decreased activity of and results in decreased expression of TH protein] which results in decreased abundance of Norepinephrine (PMID 19067675)
- [Clonidine results in increased expression of TH protein] which results in increased abundance of Norepinephrine (PMID 19067675)
- Metoprolol inhibits the reaction [Norepinephrine results in increased expression of TIMP2 mRNA] (PMID 15326086)
- Prazosin inhibits the reaction [Norepinephrine results in increased expression of TIMP2 mRNA] (PMID 15326086)
- Acetylcysteine inhibits the reaction [Norepinephrine results in increased secretion of TNF protein] (PMID 15158148)
- Ascorbic Acid inhibits the reaction [Norepinephrine results in increased secretion of TNF protein] (PMID 15158148)
- Norepinephrine inhibits the reaction [lipopolysaccharide, E. coli O26-B6 results in increased secretion of TNF protein] (PMID 15081246)
- [Triiodothyronine co-treated with Norepinephrine] results in increased expression of UCP1 mRNA (PMID 11742803)

Effects on cell and tissue processes:
- CRT 0066101 inhibits the reaction [Norepinephrine results in increased actin filament polymerization], in Aorta (PMID 37963515)
- CRT 0066101 inhibits the reaction [[Norepinephrine results in increased vasoconstriction] which results in increased actin filament polymerization], in Aorta (PMID 37963515)
- Norepinephrine results in increased actin filament polymerization, in Aorta (PMID 37963515)
- [Norepinephrine results in increased vasoconstriction] which results in increased actin filament polymerization, in Aorta (PMID 37963515)
- [Cimetidine binds to and results in decreased activity of HRH2 protein] inhibits the reaction [Norepinephrine affects adaptive thermogenesis], in Adipose Tissue, Brown (PMID 6522242)
- Norepinephrine affects adaptive thermogenesis, in Adipose Tissue, Brown (PMID 6522242)
- Norepinephrine results in increased apoptotic DNA fragmentation, in Heart Ventricles, Myocytes, Cardiac, Cells, Cultured (PMID 9751683)
- Acetylcysteine inhibits the reaction [Norepinephrine results in increased apoptotic process], in Myocytes, Cardiac, Cells, Cultured (PMID 15158148)
- Acetylcysteine inhibits the reaction [Norepinephrine results in increased apoptotic process], in Heart, Endothelial Cells, Cells, Cultured (PMID 17041759)
- Ascorbic Acid inhibits the reaction [Norepinephrine results in increased apoptotic process], in Myocytes, Cardiac, Cells, Cultured (PMID 15158148)
- Ascorbic Acid inhibits the reaction [Norepinephrine results in increased apoptotic process], in Heart, Endothelial Cells, Cells, Cultured (PMID 17041759)
- Atenolol inhibits the reaction [Norepinephrine results in increased apoptotic process], in Pulmonary Alveoli, Epithelial Cells, Cells, Cultured (PMID 11504689)
- [Atenolol results in decreased activity of ADRB1 protein] inhibits the reaction [Norepinephrine results in increased apoptotic process], in Heart, Endothelial Cells, Cells, Cultured (PMID 14732211)
- [benzoylcarbonyl-aspartyl-glutamyl-valyl-aspartyl-fluoromethyl ketone results in decreased activity of CASP3 protein] inhibits the reaction [Norepinephrine results in increased apoptotic process], in Myocytes, Cardiac, Cells, Cultured (PMID 15158148)
- [benzoylcarbonyl-aspartyl-glutamyl-valyl-aspartyl-fluoromethyl ketone results in decreased activity of CASP3 protein] inhibits the reaction [Norepinephrine results in increased apoptotic process], in Heart, Endothelial Cells, Cells, Cultured (PMID 14732211)
- [benzoylcarbonyl-valyl-aspartyl-valyl-alanyl-aspartyl-fluoromethyl ketone results in decreased activity of CASP2 protein] inhibits the reaction [Norepinephrine results in increased apoptotic process], in Myocytes, Cardiac, Cells, Cultured (PMID 15158148)
- [benzoylcarbonyl-valyl-aspartyl-valyl-alanyl-aspartyl-fluoromethyl ketone results in decreased activity of CASP2 protein] inhibits the reaction [Norepinephrine results in increased apoptotic process], in Heart, Endothelial Cells, Cells, Cultured (PMID 14732211)
- CALCA protein inhibits the reaction [Norepinephrine results in increased apoptotic process], in Myocytes, Cardiac, Cells, Cultured (PMID 20650306)
- Calcium affects the reaction [Norepinephrine results in increased apoptotic process], in Heart Ventricles, Myocytes, Cardiac, Cells, Cultured (PMID 9751683)
- Diltiazem inhibits the reaction [Norepinephrine results in increased apoptotic process], in Heart Ventricles, Myocytes, Cardiac, Cells, Cultured (PMID 9751683)
- [ICI 118551 results in decreased activity of ADRB2 protein] inhibits the reaction [Norepinephrine results in increased apoptotic process], in Heart, Endothelial Cells, Cells, Cultured (PMID 14732211)
- Lisinopril inhibits the reaction [Norepinephrine results in increased apoptotic process], in Pulmonary Alveoli, Epithelial Cells, Cells, Cultured (PMID 11504689)
- N-(2-(4-bromocinnamylamino)ethyl)-5-isoquinolinesulfonamide inhibits the reaction [Norepinephrine results in increased apoptotic process], in Heart Ventricles, Myocytes, Cardiac, Cells, Cultured (PMID 9751683)
- N-(2-(4-bromocinnamylamino)ethyl)-5-isoquinolinesulfonamide inhibits the reaction [Norepinephrine results in increased apoptotic process], in Myocytes, Cardiac, Cells, Cultured (PMID 20650306)
- Nifedipine inhibits the reaction [Norepinephrine results in increased apoptotic process], in Heart Ventricles, Myocytes, Cardiac, Cells, Cultured (PMID 9751683)
- Norepinephrine inhibits the reaction [Calcitriol results in increased apoptotic process], in Cell Line, Tumor (PMID 9042612)
- Norepinephrine results in increased apoptotic process, in Heart Ventricles, Myocytes, Cardiac, Cells, Cultured (PMID 9751683)
- Norepinephrine results in increased apoptotic process, in Pulmonary Alveoli, Epithelial Cells, Cells, Cultured (PMID 11504689)
- Norepinephrine results in increased apoptotic process, in Myocytes, Cardiac, Cells, Cultured (PMID 15158148, 20650306)
- Norepinephrine results in increased apoptotic process, in Heart, Endothelial Cells, Cells, Cultured (PMID 14732211, 17041759)
- Norepinephrine results in increased apoptotic process, in PC12 Cells (PMID 16338971)
- [Norepinephrine results in increased response to oxidative stress] which results in increased apoptotic process, in PC12 Cells (PMID 16338971)
- [Prazosin co-treated with Norepinephrine] inhibits the reaction [Okadaic Acid results in increased apoptotic process], in Myocytes, Cardiac, Cells, Cultured (PMID 11099166)
- Prazosin inhibits the reaction [Norepinephrine results in increased apoptotic process], in Pulmonary Alveoli, Epithelial Cells, Cells, Cultured (PMID 11504689)
- [Propranolol co-treated with Norepinephrine] inhibits the reaction [Okadaic Acid results in increased apoptotic process], in Myocytes, Cardiac, Cells, Cultured (PMID 11099166)
- Propranolol inhibits the reaction [Norepinephrine inhibits the reaction [Calcitriol results in increased apoptotic process]], in Cell Line, Tumor (PMID 9042612)
- Propranolol inhibits the reaction [Norepinephrine results in increased apoptotic process], in Heart Ventricles, Myocytes, Cardiac, Cells, Cultured (PMID 9751683)
- Propranolol inhibits the reaction [Norepinephrine results in increased apoptotic process], in Heart, Endothelial Cells, Cells, Cultured (PMID 14732211)
- pyrazolanthrone inhibits the reaction [Norepinephrine results in increased apoptotic process], in Heart, Endothelial Cells, Cells, Cultured (PMID 17041759)
- Saralasin inhibits the reaction [Norepinephrine results in increased apoptotic process], in Pulmonary Alveoli, Epithelial Cells, Cells, Cultured (PMID 11504689)
- TNF protein affects the reaction [Norepinephrine results in increased apoptotic process], in Myocytes, Cardiac, Cells, Cultured (PMID 15158148)
- U 0126 promotes the reaction [Norepinephrine results in increased apoptotic process], in Heart, Endothelial Cells, Cells, Cultured (PMID 17041759)
- Norepinephrine results in increased calcium-mediated signaling, in Veins, Myocytes, Smooth Muscle (PMID 1436655)
- Iron deficiency promotes the reaction [Norepinephrine results in increased cardiac muscle contraction], in Heart (PMID 11818034)
- Norepinephrine affects cardiac muscle contraction, in Heart Atria (PMID 1970267)
- Norepinephrine results in increased cardiac muscle contraction, in Heart (PMID 11818034)
- Norepinephrine inhibits the reaction [Lipopolysaccharides results in increased cell death], in Retina, Cells, Cultured (PMID 12967722)
- [AVP protein co-treated with Norepinephrine co-treated with EGF protein] results in increased cell population proliferation, in Adipocytes, Brown, Cells, Cultured (PMID 11742803)
- Norepinephrine results in increased cell population proliferation, in Myocytes, Cardiac, Cells, Cultured (PMID 2816781)
- 1,2-bis(2-aminophenoxy)ethane N,N,N',N'-tetraacetic acid acetoxymethyl ester inhibits the reaction [[Norepinephrine co-treated with Timolol] affects cellular calcium ion homeostasis], in Hepatocytes, Cells, Cultured (PMID 11914123)
- 9-phenanthrol inhibits the reaction [[Norepinephrine affects cellular calcium ion homeostasis] which results in increased abundance of Calcium], in Muscle, Skeletal, Arteries, Intracellular Space (PMID 35163382)
- 9-phenanthrol inhibits the reaction [[[Norepinephrine results in increased vasoconstriction] which affects cellular calcium ion homeostasis] which results in increased abundance of Calcium], in Muscle, Skeletal, Arteries, Intracellular Space (PMID 35163382)
- Egtazic Acid affects the reaction [[Norepinephrine co-treated with Timolol] affects cellular calcium ion homeostasis], in Hepatocytes, Cells, Cultured (PMID 11914123)
- Norepinephrine affects cellular calcium ion homeostasis, in Muscle, Skeletal, Arteries, Intracellular Space (PMID 35163382)
- [Norepinephrine affects cellular calcium ion homeostasis] which results in increased abundance of Calcium, in Muscle, Skeletal, Arteries, Intracellular Space (PMID 35163382)
- [Norepinephrine co-treated with Timolol] affects cellular calcium ion homeostasis, in Hepatocytes, Cells, Cultured (PMID 11914123)
- [Norepinephrine results in increased vasoconstriction] which affects cellular calcium ion homeostasis, in Muscle, Skeletal, Arteries, Intracellular Space (PMID 35163382)
- [[Norepinephrine results in increased vasoconstriction] which affects cellular calcium ion homeostasis] which results in increased abundance of Calcium, in Muscle, Skeletal, Arteries, Intracellular Space (PMID 35163382)
- Norepinephrine results in increased cellular response to unfolded protein, in PC12 Cells (PMID 16338971)
- [Enkephalin, Ala(2)-MePhe(4)-Gly(5)- binds to and results in increased activity of OPRM1 protein] inhibits the reaction [Norepinephrine results in increased excitatory postsynaptic potential], in Prefrontal Cortex, Pyramidal Cells (PMID 10078993)
- Norepinephrine results in decreased excitatory postsynaptic potential, in Amygdala, Neurons (PMID 9240393)
- Norepinephrine results in increased excitatory postsynaptic potential, in Prefrontal Cortex, Pyramidal Cells (PMID 10078993)
- Prazosin inhibits the reaction [Norepinephrine results in increased excitatory postsynaptic potential], in Prefrontal Cortex, Pyramidal Cells (PMID 10078993)
- Tetrodotoxin inhibits the reaction [Norepinephrine results in increased excitatory postsynaptic potential], in Prefrontal Cortex, Pyramidal Cells (PMID 10078993)
